# netrinr
Organism: Homo sapiens
Source: Surfaceome, functional category of intercellular communication
Parent category: receptor

Members (11):
BOC, CDON, DCC, IGDCC3, IGDCC4, NEO1, PRTG, UNC5A, UNC5B, UNC5C, UNC5D